Thiamine diphosphate biosynthesis in Prochlorococcus marinus (strain MIT 9215)

Class: Cofactor biosynthesis

Member: Phosphomethylpyrimidine synthase, gene thiC (P9215_18851), UniProt A8G7B7, EC 4.1.99.17
  5-amino-1-(5-phospho-beta-D-ribosyl)imidazole + S-adenosyl-L-methionine = 4-amino-2-methyl-5-(phosphooxymethyl)pyrimidine + CO + 5'-deoxyadenosine + formate + L-methionine + 3 H(+) [RHEA:24840]
  Cofactors: [4Fe-4S] cluster
  Evidence for the pathway: by sequence model
Member: Thiazole synthase, gene thiG (P9215_19371), UniProt A8G7G9, EC 2.8.1.10
  [ThiS sulfur-carrier protein]-C-terminal-Gly-aminoethanethioate + 2-iminoacetate + 1-deoxy-D-xylulose 5-phosphate = [ThiS sulfur-carrier protein]-C-terminal Gly-Gly + 2-[(2R,5Z)-2-carboxy-4-methylthiazol-5(2H)-ylidene]ethyl phosphate + 2 H2O + H(+) [RHEA:26297]
  Location: Cytoplasm
  Function: Catalyzes the rearrangement of 1-deoxy-D-xylulose 5-phosphate (DXP) to produce the thiazole phosphate moiety of thiamine. Sulfur is provided by the thiocarboxylate moiety of the carrier protein ThiS. In vitro, sulfur can be provided by H(2)S.
  Evidence for the pathway: by sequence model
